sodium arsenate
Mesocricetus auratus, Comparative Toxicogenomics Database, MeSH C009277

Sodium arsenate results in decreased methylation of 5' UTR:
- HRAS, MYC (PMID 12115494)

Sodium arsenate results in increased expression of mRNA:
- HRAS, MYC (PMID 12115494)

Effects on cell and tissue processes:
- sodium arsenate results in increased negative regulation of cellular senescence, in Embryo, Mammalian, Cells, Cultured (PMID 12115494)
